ModelSEED biochemistry: compounds

Pfaffic acid (cpd05861): formula C29H43O3, charge -1, mass 439.0; SMILES CC1(C)[C@@H](O)CC[C@]2(C)[C@H]3CC=C4[C@@H]5C[C@@]6(C)CC[C@]5(C(=O)[O-])[C@H]6C[C@@]4(C)[C@]3(C)CC[C@@H]12; InChIKey AXDBORJNOUXIBC-FZVIGMKHSA-M; KEGG C08965
Pfaffoside A (cpd05862): formula C40H58O13, charge -2, mass 746.0; SMILES CC1(C)[C@@H](O[C@@H]2O[C@H](C(=O)[O-])[C@@H](O)[C@H](O)[C@H]2O[C@@H]2OC[C@@H](O)[C@H](O)[C@H]2O)CC[C@]2(C)[C@H]3CC=C4[C@@H]5C[C@@]6(C)CC[C@]5(C(=O)[O-])[C@H]6C[C@@]4(C)[C@]3(C)CC[C@@H]12; InChIKey BXKCSGRUPJSGIF-NLBSSAROSA-L; KEGG C08966
Phaseoloside D (cpd05863): formula C65H103O31, charge -1, mass 1379.0; SMILES C[C@@H]1O[C@@H](OC[C@H]2O[C@@H](O[C@@H]3[C@H](O)[C@@H](O)[C@H](O[C@H]4[C@H](O[C@@H]5[C@@H](O)[C@H](O[C@H]6CC[C@@]7(C)[C@@H](CC[C@]8(C)[C@@H]7CC=C7[C@@H]9CC(C)(C)CC[C@]9(C)C=C[C@]78C)[C@@]6(C)CO)O[C@H](C(=O)[O-])[C@H]5O)OC[C@H](O)[C@@H]4O)O[C@@H]3CO)[C@H](O[C@@H]3O[C@H](CO)[C@H](O)[C@H](O)[C@H]3O)[C@@H](O)[C@@H]2O)[C@H](O)[C@H](O)[C@H]1O; InChIKey CVMFAOXHGIFMQV-BVXNWBLKSA-M; KEGG C08967
Phytolaccoside B (cpd05864): formula C36H55O11, charge -1, mass 663.0; SMILES COC(=O)[C@@]1(C)CC[C@]2(C(=O)[O-])CC[C@]3(C)C(=CC[C@@H]4[C@@]5(C)C[C@H](O)[C@H](O[C@@H]6OC[C@@H](O)[C@H](O)[C@H]6O)[C@@](C)(CO)[C@@H]5CC[C@]43C)[C@@H]2C1; InChIKey SFZVDNKTWPZIJG-ACNZYQHGSA-M; synonyms Esculentoside B; KEGG C08968
Pittoside A (cpd05865): formula C41H68O13, charge 0, mass 768.0; SMILES C[C@@H]1O[C@@H](O[C@H]2CC[C@]3(C)[C@H]4CC=C5[C@@H]6CC(C)(C)[C@@H](O)[C@H](O)[C@]6(CO)C[C@H](O)[C@@]5(C)[C@]4(C)CC[C@H]3C2(C)C)[C@H](O)[C@H](O)[C@H]1O[C@@H]1OC[C@H](O)[C@H](O)[C@H]1O; InChIKey XDUHPWUVLBIBFS-GLVVCSOHSA-N; KEGG C08969
Primulasaponin (cpd05866): formula C54H87O23, charge -1, mass 1090.0; SMILES C[C@@H]1O[C@@H](O[C@H]2[C@H](O[C@H]3[C@H](O)[C@@H](C(=O)[O-])O[C@@H](O[C@H]4CC[C@]5(C)[C@H]6CC[C@]78OC[C@@]9(CCC(C)(C)C[C@H]97)[C@H](O)C[C@@]8(C)[C@]6(C)CC[C@H]5C4(C)C)[C@@H]3O[C@@H]3O[C@H](CO)[C@@H](O)[C@H](O)[C@H]3O)O[C@H](CO)[C@H](O)[C@@H]2O)[C@H](O)[C@H](O)[C@H]1O; InChIKey DQUUSJCGJNQFPG-CBMAJASRSA-M; KEGG C08970
Propapyriogenin A2 (cpd05867): formula C30H43O5, charge -1, mass 483.0; SMILES CC1(C)C[C@H]2C3=C[C@@H](O)[C@@H]4[C@@]5(C)CCC(=O)C(C)(C)[C@@H]5CC[C@@]4(C)[C@]3(C)CC[C@@]2(C(=O)[O-])CC1=O; InChIKey LJMPUEBWSQXCRU-LJHQDYJOSA-M; KEGG C08971
Quillaic acid (cpd05868): formula C30H45O5, charge -1, mass 485.0; SMILES CC1(C)CC[C@]2(C(=O)[O-])[C@H](O)C[C@]3(C)C(=CC[C@@H]4[C@@]5(C)CC[C@H](O)[C@@](C)(C=O)[C@@H]5CC[C@]43C)[C@@H]2C1; InChIKey MQUFAARYGOUYEV-UAWZMHPWSA-M; synonyms 3beta,16alpha-dihydroxy-23-oxoolean-12-en-28-oate; quillaic acid anion; quillate; KEGG C08972; ChEBI 167136; reaction: UDP-glucose + Quillaic acid <=> UDP + quillaic acid 28-beta-D-glucoside (rxn56095)
Rotundioside B (cpd05869): formula C54H87O26S, charge -1, mass 1183.0; SMILES CC1(C)CC[C@]2(C(=O)O[C@@H]3O[C@H](CO[C@@H]4O[C@H](CO)[C@@H](O)[C@H](O)[C@H]4O[C@@H]4O[C@H](CO[C@@H]5O[C@H](CO)[C@@H](O)[C@H](O)[C@H]5O)[C@@H](O)[C@H](O)[C@H]4O)[C@@H](O)[C@H](O)[C@H]3O)CC[C@]3(C)C(=CC[C@@H]4[C@@]5(C)CC[C@H](OS(=O)(=O)[O-])C(C)(C)[C@@H]5CC[C@]43C)[C@@H]2C1; InChIKey ZUXZMGHPLSOYHC-JYJHDFCMSA-M; KEGG C08973
Sainfuran (cpd05870): formula C16H14O5, charge 0, mass 286.0; SMILES COc1ccc(-c2cc3cc(O)c(OC)cc3o2)c(O)c1; InChIKey BVSPXSLCUKWRNP-UHFFFAOYSA-N; KEGG C08974
Saikosaponin A (cpd05871): formula C42H68O13, charge 0, mass 780.0; SMILES C[C@H]1O[C@@H](O[C@H]2CC[C@@]3(C)[C@@H](CC[C@]4(C)[C@@H]3C=C[C@]35OC[C@@]6(CCC(C)(C)C[C@H]63)[C@@H](O)C[C@]54C)[C@]2(C)CO)[C@H](O)[C@@H](O[C@@H]2O[C@H](CO)[C@@H](O)[C@H](O)[C@H]2O)[C@H]1O; InChIKey KYWSCMDFVARMPN-MSSMMRRTSA-N; KEGG C08975
Saikosaponin BK1 (cpd05872): formula C48H78O17, charge 0, mass 926.0; SMILES C[C@@H]1O[C@@H](O[C@H]2[C@H](O)[C@@H](O)[C@H](O[C@H]3CC[C@]4(C)[C@H]5C=CC6=C7CC(C)(C)CC[C@]7(CO)[C@H](O)C[C@@]6(C)[C@]5(C)CC[C@H]4C3(C)C)O[C@@H]2CO[C@@H]2O[C@H](CO)[C@@H](O)[C@H](O)[C@H]2O)[C@H](O)[C@H](O)[C@H]1O; InChIKey PYJMYPPFWASOJX-YSNVVKQWSA-N; KEGG C08976
Saponoside D (cpd05873): formula C87H137O49, charge -1, mass 1965.0; SMILES C[C@@H]1O[C@@H](O[C@H]2[C@H](O[C@@H]3OC[C@@H](O[C@@H]4OC[C@H](O)[C@H](O)[C@H]4O)[C@H](O)[C@H]3O[C@@H]3O[C@H](CO)[C@H](O)[C@H](O)[C@H]3O)[C@@H](O)[C@H](O[C@H]3CC[C@]4(C)[C@H]5CC=C6[C@@H]7CC(C)(C)CC[C@]7(C(=O)O[C@@H]7O[C@H](C)[C@H](O[C@@H]8OC[C@@H](O)[C@H](O)[C@H]8O)[C@H](O[C@@H]8O[C@@H](C)[C@H](O[C@@H]9O[C@H](CO)[C@H](O)[C@H](O)[C@H]9O)[C@@H](O)[C@H]8O[C@@H]8O[C@H](CO)[C@@H](O)[C@H](O)[C@H]8O)[C@H]7O)CC[C@@]6(C)[C@]5(C)CC[C@H]4[C@@]3(C)C=O)O[C@@H]2C(=O)[O-])[C@H](O)[C@H](O)[C@H]1O; InChIKey WIJVRDXENCOVLH-ALYUEFILSA-M; KEGG C08977
Senegin II (cpd05874): formula C70H103O32, charge -1, mass 1455.0; SMILES COc1ccc(/C=C/C(=O)O[C@@H]2[C@H](O)[C@@H](O[C@@H]3O[C@@H](C)[C@H](O[C@@H]4OC[C@@H](O[C@@H]5O[C@H](CO)[C@H](O)[C@H](O)[C@H]5O)[C@H](O)[C@H]4O)[C@@H](O)[C@H]3O)[C@H](OC(=O)[C@]34CCC(C)(C)C[C@H]3C3=CC[C@@H]5[C@@]6(C)C[C@H](O)[C@H](O[C@@H]7O[C@H](CO)[C@@H](O)[C@H](O)[C@H]7O)[C@@](C)(C(=O)[O-])[C@@H]6CC[C@@]5(C)[C@]3(CO)CC4)O[C@@H]2C)cc1OC; InChIKey MNXFXXWQAAMVMW-JEIATDTDSA-M; KEGG C08978
Toxol (cpd05875): formula C13H14O3, charge 0, mass 218.0; SMILES C=C(C)[C@@H]1Oc2ccc(C(C)=O)cc2[C@H]1O; InChIKey KWZYQHQNOWRQRG-OLZOCXBDSA-N; KEGG C08979
Toxyl angelate (cpd05877): formula C18H20O4, charge 0, mass 300.0; SMILES C=C(C)[C@@H]1Oc2ccc(C(C)=O)cc2[C@H]1OC(=O)/C(C)=C\C; InChIKey LQUPQVIPBLTZNW-WGTSBNPKSA-N; KEGG C08981
Soyasaponin A1 (cpd05878): formula C59H95O29, charge -1, mass 1267.0; SMILES CC1(C)C[C@H]2C3=CC[C@@H]4[C@@]5(C)CC[C@H](O[C@@H]6O[C@H](C(=O)[O-])[C@@H](O)[C@H](O)[C@H]6O[C@@H]6O[C@H](CO)[C@H](O)[C@H](O)[C@H]6O[C@@H]6O[C@H](CO)[C@@H](O)[C@H](O)[C@H]6O)[C@](C)(CO)[C@@H]5CC[C@@]4(C)[C@]3(C)CC[C@@]2(C)[C@H](O[C@@H]2OC[C@H](O)[C@H](O[C@@H]3O[C@H](CO)[C@@H](O)[C@H](O)[C@H]3O)[C@H]2O)[C@@H]1O; InChIKey XFXHYKZIZSNVSQ-TZRAUYBZSA-M; KEGG C08982
Spinasaponin A (cpd05880): formula C42H64O14, charge -2, mass 792.0; SMILES CC1(C)CC[C@]2(C(=O)[O-])CC[C@]3(C)C(=CC[C@@H]4[C@@]5(C)CC[C@H](O[C@@H]6O[C@H](C(=O)[O-])[C@@H](O)[C@H](O[C@@H]7O[C@H](CO)[C@@H](O)[C@H](O)[C@H]7O)[C@H]6O)C(C)(C)[C@@H]5CC[C@]43C)[C@@H]2C1; InChIKey BQPYEFAVIPEQIK-CGCSGISQSA-L; KEGG C08984, G00944
Thalicoside A (cpd05881): formula C42H70O14, charge 0, mass 798.0; SMILES CC(C)=CC[C@H](O)[C@@H](C)[C@H]1[C@@H](O)C[C@@]2(C)[C@H]3CC[C@H]4[C@](C)(CO[C@@H]5O[C@H](CO)[C@@H](O)[C@H](O)[C@H]5O)[C@@H](O[C@@H]5O[C@H](CO)[C@@H](O)[C@H](O)[C@H]5O)CC[C@@]45C[C@@]35CC[C@]12C; InChIKey DWONHNNHWHSAHV-JJMLNUPDSA-N; KEGG C08985
Theasaponin (cpd05882): formula C59H91O27, charge -1, mass 1231.0; SMILES C/C=C(/C)C(=O)O[C@H]1[C@H](OC(C)=O)[C@]2(CO)[C@H](O)C[C@]3(C)C(=CC[C@@H]4[C@@]5(C)CC[C@H](O[C@@H]6O[C@H](C(=O)[O-])[C@@H](O)[C@H](O[C@@H]7O[C@H](CO)[C@H](O)[C@H](O)[C@H]7O)[C@H]6O[C@@H]6OC[C@H](O)[C@H](O)[C@H]6O[C@@H]6OC[C@@H](O)[C@H](O)[C@H]6O)[C@@](C)(CO)[C@@H]5CC[C@]43C)[C@@H]2CC1(C)C; InChIKey BWPGKXYWPBQBPV-MWQJAWBESA-M; KEGG C08986
Tubeimoside I (cpd05883): formula C63H98O29, charge 0, mass 1318.0; SMILES C[C@@H]1O[C@H]2O[C@H]3[C@@H](OC[C@H](O)[C@@H]3O)OC(=O)[C@]34CCC(C)(C)C[C@H]3C3=CC[C@@H]5[C@@]6(C)C[C@H](O)[C@H](O[C@@H]7O[C@H](CO)[C@@H](O)[C@H](O)[C@H]7O[C@@H]7OC[C@H](OC(=O)C[C@](C)(O)CC(=O)O[C@@H]1[C@@H](O[C@@H]1OC[C@@H](O)[C@H](O)[C@H]1O)[C@H]2O)[C@H](O)[C@H]7O)[C@@](C)(CO)[C@@H]6CC[C@@]5(C)[C@]3(C)CC4; InChIKey MCPFEAJYKIXPQF-VQUUJQGMSA-N; KEGG C08987
Virgaureasaponin I (cpd05885): formula C59H96O27, charge 0, mass 1236.0; SMILES C[C@@H]1O[C@@H](O[C@@H]2[C@@H](O)[C@H](O[C@@H]3[C@@H](O)[C@@H](O)[C@H](O[C@H]4[C@H](OC(=O)C56CCC(C)(C)C[C@H]5C5=CC[C@@H]7[C@@]8(C)C[C@H](O)[C@H](O[C@@H]9O[C@H](CO)[C@@H](O)[C@H](O)[C@H]9O)[C@@](C)(CO)[C@@H]8CC[C@@]7(C)[C@]5(C)C[C@H]6O)O[C@H](C)[C@H](O)[C@@H]4O)O[C@H]3C)OC[C@H]2O)[C@H](O)[C@H](O)[C@H]1O; InChIKey CIWGZAMPYZZVBR-LBZBBBEFSA-N; KEGG C08989
Yiamoloside B (cpd05886): formula C43H67O15, charge -1, mass 823.0; SMILES COC(=O)[C@@]1(C)CC[C@]2(C(=O)[O-])CC[C@]3(C)C(=CC[C@@H]4[C@@]5(C)CC[C@H](O[C@@H]6O[C@H](CO)[C@H](O[C@@H]7O[C@H](CO)[C@H](O)[C@H](O)[C@H]7O)[C@H](O)[C@H]6O)C(C)(C)[C@@H]5CC[C@]43C)[C@@H]2C1; InChIKey IDTIOCYBMWJUGJ-JEEHKKCPSA-M; KEGG C08990
Ziziphin (cpd05887): formula C51H80O18, charge 0, mass 980.0; SMILES CC(=O)O[C@@H]1[C@@H](O)[C@H](C)O[C@@H](O[C@@]2(C)C[C@H](C=C(C)C)O[C@]34C[C@]5(CO3)[C@H](CC[C@@H]3[C@@]6(C)CC[C@H](O[C@@H]7OC[C@H](O[C@@H]8O[C@@H](C)[C@H](O)[C@@H](O)[C@H]8O)[C@H](O)[C@H]7O)C(C)(C)[C@@H]6CC[C@]35C)[C@H]42)[C@@H]1OC(C)=O; InChIKey SPFBVQWRJFUDBB-FYBFSNJASA-N; KEGG C08991
Tremetone (cpd05888): formula C13H14O2, charge 0, mass 202.0; SMILES C=C(C)[C@H]1Cc2cc(C(C)=O)ccc2O1; InChIKey UVYUUQGGBNKRFU-CYBMUJFWSA-N; KEGG C08992
Vignafuran (cpd05889): formula C16H14O4, charge 0, mass 270.0; SMILES COc1ccc2cc(-c3ccc(O)cc3OC)oc2c1; InChIKey YCDZKMJZSGRQML-UHFFFAOYSA-N; KEGG C08993
Aurasperone D (cpd05891): formula C31H23O10, charge -1, mass 556.0; SMILES COc1cc(=O)c2c(O)c3c(O)cc(C)oc3c(-c3c(OC)cc4cc5oc(C)cc(=O)c5c([O-])c4c3OC)c2c1; InChIKey PFKGINNQMDSZON-UHFFFAOYSA-M; KEGG C08995
Biflorin (cpd05892): formula C16H16O9, charge -2, mass 353.0; SMILES Cc1cc(=O)c2c([O-])c([C@@H]3O[C@H](CO)[C@@H](O)[C@H](O)[C@H]3O)c([O-])cc2o1; InChIKey XTZWWMZDVUKEDJ-SPEJKDPOSA-L; KEGG C08996
Butyrylmallotochromene (cpd05893): formula C26H29O8, charge -1, mass 468.0; SMILES CCCC(=O)c1c([O-])c(Cc2c(O)c(C(C)=O)c(O)c(C)c2OC)c(O)c2c1OC(C)(C)C=C2; InChIKey KQDGTUWOPKXJII-UHFFFAOYSA-M; synonyms 1-Butanone, 1-(6-((3-acetyl-2,4-dihydroxy-6-methoxy-5-methylphenyl)methyl)-5,7-dihydroxy-2,2-dimethyl-2H-1-benzopyran-8-yl)-; KEGG C08997
Cannabichromene (cpd05894): formula C21H30O2, charge 0, mass 314.0; SMILES CCCCCc1cc(O)c2c(c1)OC(C)(CCC=C(C)C)C=C2; InChIKey UVOLYTDXHDXWJU-UHFFFAOYSA-N; synonyms 2-methyl-2-(4-methylpent-3-enyl)-7-pentyl-chromen-5-ol; CBC; cannabichrome; cannabinochromene; pentylcannabichromene; KEGG C08998; MetaCyc CPD-7174; reaction: H+ + 5-hydroxy-2-methyl-2-(4-methylpent-3-enyl)-7-pentyl-chromene-6-carboxylic acid => CO2 + Cannabichromene (rxn24484)
Capillarisin (cpd05895): formula C16H11O7, charge -1, mass 316.0; SMILES COc1c([O-])cc2oc(Oc3ccc(O)cc3)cc(=O)c2c1O; InChIKey NTKNGUAZSFAKEE-UHFFFAOYSA-M; KEGG C08999
Cimifugin (cpd05896): formula C16H18O6, charge 0, mass 306.0; SMILES COc1c2c(cc3oc(CO)cc(=O)c13)O[C@H](C(C)(C)O)C2; InChIKey ATDBDSBKYKMRGZ-ZDUSSCGKSA-N; KEGG C09000
5,7-Dihydroxychromone (cpd05897): formula C9H5O4, charge -1, mass 178.0; SMILES O=c1ccoc2cc([O-])cc(O)c12; InChIKey NYCXYKOXLNBYID-UHFFFAOYSA-M; KEGG C09001
8-(3,3-Dimethylallyl)spatheliachromene (cpd05898): formula C20H21O4, charge -1, mass 326.0; SMILES CC(C)=CCc1c2c(c([O-])c3c(=O)cc(C)oc13)C=CC(C)(C)O2; InChIKey NVMMHCGADVNCFH-UHFFFAOYSA-M; KEGG C09002
2,2-Dimethyl-8-prenylchromene 6-carboxylic acid (cpd05899): formula C17H19O3, charge -1, mass 271.0; SMILES CC(C)=CCc1cc(C(=O)[O-])cc2c1OC(C)(C)C=C2; InChIKey MCQWYGYDCGLCJD-UHFFFAOYSA-M; KEGG C09003
Drummondin A (cpd05900): formula C26H29O8, charge -1, mass 497.0; SMILES CCC(=O)c1c(O)c(CC2C(=O)[C-](C(=O)CC)C(=O)C(C)(C)C2=O)c(O)c2c1OC(C)(C)C=C2; InChIKey UHYQGYIYILBLAY-UHFFFAOYSA-N; KEGG C09004
Encecalin (cpd05901): formula C14H16O3, charge 0, mass 232.0; SMILES COc1cc2c(cc1C(C)=O)C=CC(C)(C)O2; InChIKey WXVLCNREBFDEKS-UHFFFAOYSA-N; synonyms 1-(7-Methoxy-2,2-dimethyl-2H-1-benzopyran-6-yl)ethanone; KEGG C09005
Eupatoriochromene (cpd05902): formula C13H14O3, charge 0, mass 218.0; SMILES CC(=O)c1cc2c(cc1O)OC(C)(C)C=C2; InChIKey SVUVYHFYZBCYRF-UHFFFAOYSA-N; synonyms 1-(7-Hydroxy-2,2-dimethyl-2H-1-benzopyran-6-yl)-ethanone; KEGG C09006
Flindersiachromone (cpd05903): formula C17H14O2, charge 0, mass 250.0; SMILES O=c1cc(CCc2ccccc2)oc2ccccc12; InChIKey VNZNWFQJBFLELF-UHFFFAOYSA-N; synonyms 2-(2-Phenylethyl)chromone; KEGG C09007
Frutinone A (cpd05904): formula C16H8O4, charge 0, mass 264.0; SMILES O=c1oc2ccccc2c2oc3ccccc3c(=O)c12; InChIKey RFWULRHBGYKEEZ-UHFFFAOYSA-N; KEGG C09008
Isobutyrylmallotochromene (cpd05905): formula C26H29O8, charge -1, mass 468.0; SMILES COc1c(C)c(O)c(C(C)=O)c(O)c1Cc1c([O-])c(C(=O)C(C)C)c2c(c1O)C=CC(C)(C)O2; InChIKey BYAZINICHUCWIL-UHFFFAOYSA-M; KEGG C09009